Regulon: SdhR regulon
Organism: Methylophilales bacterium HTCC2181
Source: RegPrecise 3
Regulator type: Transcription factor
Size: 16 genes in 2 operons
Method: comparative genomics reconstruction; positions are relative to the first gene's start codon
Biological process: Tricarboxylic acid cycle
Regulator family: GntR/Others
Regulator locus tag: MB2181_04040
Regulog: SdhR - Various betaproteobacteria

Regulated operons:
- sdhR-MB2181_04035-sdhC-sdhD-sdhA-sdhB-COG2938-citE-MB2181_04000-fumA. Sites: TATTAAGTCTTATATAAGAGTAAAAA at -201 (score 5.6); TTTTAACTCTTATATAAGATATAGAA at -68 (score 5.5). Genes: sdhR (MB2181_04040): Transcriptional regulator of TCA cycle, GntR family; MB2181_04035: Malate dehydrogenase (oxaloacetate-decarboxylating) (NADP(+)); sdhC (MB2181_04030): Succinate dehydrogenase cytochrome b-556 subunit; sdhD (MB2181_04025): Succinate dehydrogenase, hydrophobic subunit, cytochrome b556; sdhA (MB2181_04020): Succinate dehydrogenase flavoprotein subunit (EC 1.3.99.1); sdhB (MB2181_04015): Succinate dehydrogenase iron-sulfur protein (EC 1.3.99.1); COG2938 (MB2181_04010): succinate dehydrogenase iron-sulfur subunit; citE (MB2181_04005): Citrate lyase beta chain (EC 4.1.3.6); MB2181_04000: acetyl-coenzyme A synthetase family protein; fumA (MB2181_03995): Fumarate hydratase class I (EC 4.2.1.2).
- COG2301-COG2030-citE-prpB-gltA-prpD. Sites: TTCTATATCTTATATAAGAGTTAAAA at -270 (score 5.5); TTTTTACTCTTATATAAGACTTAATA at -137 (score 5.6). Genes: COG2301 (MB2181_04045): Citrate lyase beta subunit; COG2030 (MB2181_04050): Acyl dehydratase; citE (MB2181_04055): Citrate lyase beta chain (EC 4.1.3.6); prpB (MB2181_04060): Methylisocitrate lyase (EC 4.1.3.30); gltA (MB2181_04065): 2-methylcitrate synthase (EC 2.3.3.5); prpD (MB2181_04070): 2-methylcitrate dehydratase (EC 4.2.1.79).
